A compound

[Properties]
* Formula: C16H22O10
* Exact mass: 374.1213
* Mol weight: 374.34

[Reactions]
* Loganate + [Reduced NADPH---hemoprotein reductase] + Oxygen <=> this compound + [Oxidized NADPH---hemoprotein reductase] + 2 H2O (R05833, EC 1.14.19.62)
* S-Adenosyl-L-methionine + this compound <=> S-Adenosyl-L-homocysteine + Secologanin (R05834, EC 2.1.1.50)

[Pathways]
* Monoterpenoid biosynthesis (map00902)
* Biosynthesis of secondary metabolites (map01110)

[Classification]
* Lipids > PR  Prenol lipids > PR01 Isoprenoids > PR0102 C10 isoprenoids (monoterpenes) > PR010207 Iridoid, 10-alkyliridoid and secoiridoid monoterpenoids
* Phytochemical compounds > Terpenoids > Monoterpenoids (C10) > Secoiridoids
* Glycosides > O-glycosides > Iridoid glycosides

This compound is Secologanate.
KEGG compound C01957

[Cross-references]
* PubChem: 5058
* ChEBI: 9075
* KNApSAcK: C00034978
* J-GLOBAL: J37.628K
